# adrenergic receptor beta-3
KEGG ortholog K04143
Symbol: ADRB3

## Pathways
Calcium signaling pathway (map04020)
cGMP-PKG signaling pathway (map04022)
Neuroactive ligand-receptor interaction (map04080)
Hormone signaling (map04081)
Thermogenesis (map04714)
Regulation of lipolysis in adipocytes (map04923)
Renin secretion (map04924)
Salivary secretion (map04970)
Chemical carcinogenesis - receptor activation (map05207)

## Diseases
Genetic obesity (H02106)

## Functional classification
KEGG Orthology (KO) > Brite Hierarchies > Protein families: signaling and cellular processes > G protein-coupled receptors
G protein-coupled receptors > Rhodopsin family > Biogenic amine > Adrenaline

## Genes in model organisms
Homo sapiens (human): ADRB3
Mus musculus (house mouse): Adrb3
Rattus norvegicus (rat): Adrb3
Danio rerio (zebrafish): adrb3a, adrb3b

## Cross-references
GO: 0015052

## References
Belge C et al. Enhanced expression of beta3-adrenoceptors in cardiac myocytes attenuates neurohormone-induced hypertrophic remodeling through nitric oxide synthase. Circulation 129:451-62 (2014) doi:10.1161/CIRCULATIONAHA.113.004940
Lelias JM et al. Molecular cloning of a human beta 3-adrenergic receptor cDNA. FEBS Lett 324:127-30 (1993) PMID:8389717
